propanoate(out) + Na(+)(out) = propanoate(in) + Na(+)(in)
Rhea reaction RHEA:75807

Participants:
- propanoate [propionate] (outside): CHEBI:17272; formula C3H5O2, charge -1; SMILES CCC(=O)[O-]
- Na(+) [sodium(1+)] (outside): CHEBI:29101; formula Na, charge 1; SMILES [Na+]
- propanoate [propionate] (inside): CHEBI:17272; formula C3H5O2, charge -1; SMILES CCC(=O)[O-]
- Na(+) [sodium(1+)] (inside): CHEBI:29101; formula Na, charge 1; SMILES [Na+]
Reaction SMILES (left to right): CCC(=O)[O-].[Na+]>>CCC(=O)[O-].[Na+]
Status: approved, transport across a membrane, chemically balanced.
Cross-references: Reactome R-HSA-429749.5

Enzymes curated in Swiss-Prot (4 proteins, 4 organisms):
- Danio rerio (Zebrafish) (Brachydanio rerio): slc5a12, Sodium-coupled monocarboxylate transporter 2 (Q7T384; experimental; PMID:17255103)
- Bos taurus (Bovine): SLC5A12, Sodium-coupled monocarboxylate transporter 2 (A7MBD8; by similarity)
- Homo sapiens (Human): SLC5A12, Sodium-coupled monocarboxylate transporter 2 (Q1EHB4; by similarity)
- Mus musculus (Mouse): Slc5a12, Sodium-coupled monocarboxylate transporter 2 (Q49B93; by similarity)

Literature: PMID:17255103
